Pathway figure: Endoplasmic reticulum stress (ERS)-mediated apoptosis and cancer therapy
Paper: Chemotherapy Resistance Explained through Endoplasmic Reticulum Stress-Dependent Signaling. Entaz Bahar, et al. Cancers (Basel). 2019 Mar;11(3):338. PMC6468910, F2

Caption: Endoplasmic reticulum stress (ERS)-mediated apoptosis and cancer therapy. Cancers can be treated with radiotherapy or chemotherapy, either individually or as a combination therapy. The chemotherapeutic exerts its anticancer activity by inducing ERS through endoplasmic reticulum stress response (ERSR) to kill tumor cells. The ERSR is mainly transduced by three ER-resident sensor proteins, protein kinase RNA-like endoplasmic reticulum kinase (PERK), activating the transcription factor 6 alpha (ATF6), and inositol requiring enzyme 1 alpha (IRE1). The integrated signaling downstream of these three sensors can induce pro-apoptotic signaling through the activation of C/EBP homologous protein (CHOP) that can downregulate B-cell lymphoma-2 (Bcl-2) protein and upregulate Bcl-2-associated X (Bax) protein. The Ca2+ released through inositol 1,4,5-trisphosphate receptors (IP3Rs) and ryanodine receptors (RyRs) at ER and mitochondrial contact sites can promote the release of mitochondria cytochrome c which interacts with apoptosis protease-activating factor-1 (Apaf-1), adenosine triphosphate (ATP) and procaspase-9 to form the apoptosome, and subsequently activates the caspase pathway resulting in apoptosis.
